Organism: Homo sapiens

Subunits:
Probable ATP-dependent RNA helicase DDX58 (DDX58, UniProt O95786), EC 3.6.4.13. Innate immune receptor which acts as a cytoplasmic sensor of viral nucleic acids and plays a major role in sensing viral infection and in the activation of a cascade of antiviral responses including the induction of type I interferons and proinflammatory cytokines. Its ligands include: 5'-triphosphorylated ssRNA and dsRNA and short dsRNA (<1 kb in length). In addition to the 5'-triphosphate moiety, blunt-end base pairing at the 5'-end of the RNA is very essential. Overhangs at the non-triphosphorylated end of the dsRNA RNA have no major impact on its activity. A 3'overhang at the 5'triphosphate end decreases and any 5'overhang at the 5' triphosphate end abolishes its activity. Upon ligand binding it associates with mitochondria antiviral signaling protein (MAVS/IPS1) which activates the IKK-related kinases: TBK1 and IKBKE which phosphorylate interferon regulatory factors: IRF3 and IRF7 which in turn activate transcription of antiviral immunological genes, including interferons (IFNs); IFN-alpha and IFN-beta. Detects both positive and negative strand RNA viruses including members of the families Paramyxoviridae: Human respiratory syncytial virus and measles virus (MeV), Rhabdoviridae: vesicular stomatitis virus (VSV), Orthomyxoviridae: influenza A and B virus, Flaviviridae: Japanese encephalitis virus (JEV), hepatitis C virus (HCV), dengue virus (DENV) and west Nile virus (WNV). It also detects rotavirus and reovirus. Also involved in antiviral signaling in response to viruses containing a dsDNA genome such as Epstein-Barr virus (EBV). Detects dsRNA produced from non-self dsDNA by RNA polymerase III, such as Epstein-Barr virus-encoded RNAs (EBERs). May play important roles in granulocyte production and differentiation, bacterial phagocytosis and in the regulation of cell migration.
E3 ubiquitin/ISG15 ligase TRIM25 (TRIM25, UniProt Q14258), EC 6.3.2.19; 6.3.2.n3. Functions as an ubiquitin E3 ligase and as an ISG15 E3 ligase. Involved in innate immune defense against viruses by mediating ubiquitination of DDX58. Mediates 'Lys-63'-linked polyubiquitination of the DDX58 N-terminal CARD-like region which is crucial for triggering the cytosolic signal transduction that leads to the production of interferons in response to viral infection. Promotes ISGylation of 14-3-3 sigma (SFN), an adapter protein implicated in the regulation of a large spectrum signaling pathway. Mediates estrogen action in various target organs.

Enzyme or complex: Ubiquitin E3 ligase (TRIM25, DDX58)